Reaction: (8Z,11Z,14Z)-eicosatrienoic acid + 2 O2 = prostaglandin G1
Mass and charge balanced.
Compounds:
- (8Z,11Z,14Z)-eicosatrienoic acid (MNXM1370277; biggM:CE2516), C20H33O2, charge -1, SMILES CCCCCC=CCC=CCC=CCCCCCCC(=O)[O-]
- O2 (MNXM735438; chebi:15379), O2, charge 0, SMILES O=O
- prostaglandin G1 (MNXM740262; chebi:133084), C20H33O6, charge -1, SMILES CCCCC[C@@H](/C=C/[C@@H]1[C@@H](CCCCCCC(=O)[O-])[C@@H]2C[C@H]1OO2)OO

The same reaction in each source database:
- BiGG: Prostaglandin G1 = 2 O2 O2 + (8Z,11Z,14Z)-eicosatrienoic acid

Names: RE3571

Source identifiers: BiGG RE3571C, BiGG RE3571R
MetaNetX MNXR195564
